Reaction: hydrogencarbonate (MNXM1094693) [side 1] + thromboxane B2 (MNXM1104004) [side 2] + S-glutathionyl-ethacrynic-acid (MNXM162248) [side 1] = hydrogencarbonate (MNXM1094693) [side 2] + thromboxane B2 (MNXM1104004) [side 1] + S-glutathionyl-ethacrynic-acid (MNXM162248) [side 2]
Mass and charge balanced. Transport between compartments.

The same reaction in each source database:
- BiGG: Bicarbonate [extracellular] + Thromboxane-b2 [cytosol] + S-glutathionyl-ethacrynic-acid [extracellular] = Bicarbonate [cytosol] + Thromboxane-b2 [extracellular] + S-glutathionyl-ethacrynic-acid [cytosol]

Names: Resistance-Nodulation-Cell Division (RND)
EC numbers: 2.A.60.1.5
Source identifiers: BiGG r2241
MetaNetX MNXR106138
